Candidate Homo sapiens genes, from OCR of the figure and alias matching: KEAP1, RBX1, CUL3, FYN

Caption: [here, antioxidant response (AR) regulated by Nrf2 transcription factor]. Under non-stressed conditions, Keap1 (depicted as a monomer for simplicity), the negative regulator of Nrf2, recruits CuI3 and Rbx1 to ubiquitinate Nrf2 leading to Nrf2-proteasomal degradation[]. Keap1 is subject to non-enzyme-mediated (nE)-PTM regulation wherein HNEylated Keap1 impedes Nrf2 binding, allowing Nrf2 accumulation, thereby upregulating AR. (Note: the precise chemical-state of HNE bound to Keap1 is unclear; the cyclized hemiacetal form is depicted here). Nrf2 is also subject to regulation by multiple phosphorylation (two shown for example). Identity of phospho-sites is thought to influence Nrf2 differential subcellular localization[].
Paper: Proteomics and beyond: Cell decision-making shaped by reactive electrophiles. Xuyu Liu, et al. Trends Biochem Sci. 2019 Jan;44(1):75-89. PMC6387630, F1
Pathway figure: Representative pathway featuring multiple enzyme-/non-enzyme-assisted post-translational modifications (PTMs) that control cell-decision making
